Caption: Methanol utilisation pathway in methylotrophic yeasts: The main pathways and the respective enzymes working in the methanol metabolism in methylotrophic yeasts are shown. AOX: alcohol oxidase (EC 1.1.3.13), CAT: catalase (EC 1.11.1.6), FLD: formaldehyde dehydrogenase (EC 1.2.1.1), FGH: S-formylglutathione hydrolase (EC 3.1.2.12), FDH: formate dehydrogenase (EC 1.2.1.2), DAS: dihydroxyacetone synthase (EC 2.2.1.3), TPI: triosephosphate isomerase (EC 5.3.1.1), DAK: dihydroxyacetone kinase (EC 2.7.1.29), FBA: fructose 1,6-bisphosphate aldolase (EC 4.1.21.13), FBP: fructose 1,6-bisphosphatase (EC 3.1.3.11), MFS: methylformate synthase; DHA: dihydroxyacetone, GAP: glyceraldehyde 3-phosphate, DHAP: dihydroxyacetone phosphate, F1,6BP: fructose 1,6-bisphosphate, F6P: fructose 6-phosphate, Pi: phosphate, Xu5P: xylulose 5-phosphate, GSH: glutathione, PYR: pyruvate; PPP: pentose phosphate pathway, TCA: tricarboxylic acid cycle
Paper: Regulation of methanol utilisation pathway genes in yeasts. Franz S Hartner, et al. Microb Cell Fact. 2006;5:39-39. PMC1781073, Figure 1
Pathway figure: Methanol utilisation pathway in methylotrophic yeasts: The main pathways and the respective enzymes working in the methanol metabolism in methylotrophic yeasts are shown
